SynGO synapse annotation of SRGAP2C
GO-CAM causal activity model. Organism: Homo sapiens.
Rationale: Figure 2: SRGAP2C dimerizes with SRGAP2A and inhibits its membrane deformation properties in COS7 cells. Figure 6: SRGAP2C (human protein) expression in cultured mouse cortical neurons phenocopies SRGAP2 deficiency in dendritic spines. SRGAP2C expression resulted in decreased dendritic spine head width (Fig. 6B) and increased spine neck length (Fig. 6C). In juvenile mice, the same phenotype and increased spine density was observed.. Experimental description: From results; Figure 6 legend: "Effect of SRGAP2C expression in juvenile mice in layer 2/3 pyramidal neurons following in utero electroporation (IUE) at E15.5." "We isolated one cDNA clone from a human library (GenBank: BC112927.1) that originates from SRGAP2C which is almost identical in sequence to the first 9 exons of the ancestral SRGAP2A, except for five non-synonymous base-pair mutations (out of 1356 base pairs) mutating 5 arginine (5R) residues (Figure 1A)" This GenBank entry matches human entrez gene ID 653464 (SRGAP2C / SLIT-ROBO Rho GTPase activating protein 2C)

Annotated activities:
1. activity of SRGAP2C [cell-based assay, confocal microscopy, over expression analysis: PMID 22559944]
   part of: regulation of synapse assembly (occurs in glutamatergic synapse (part of cerebral cortex)) [PMID 22559944]

Gene products: SRGAP2C